Organism: Homo sapiens
Source: CORUM
Purification: x-ray crystallography
Reference: PMID 9774108

Subunits (2):
- EPOR (erythropoietin receptor): Erythropoietin receptor
- EPO (erythropoietin): Erythropoietin

Complex: EPO-EPOR complex
Functions: signaling
